MNXR105786: Y+LAT2 Utilized transport

Reaction: L-threonine [side 1] + Na(+) [side 1] + L-tryptophan [side 2] = L-threonine [side 2] + Na(+) [side 2] + L-tryptophan [side 1]
Mass and charge balanced. Transport between compartments.

The same reaction in each source database:
- BiGG r1872 (Y+LAT2 Utilized transport): Sodium [cytosol] + L-Threonine [cytosol] + L-Tryptophan [extracellular] = L-Tryptophan [cytosol] + Sodium [extracellular] + L-Threonine [extracellular]
- VMH r1872: Sodium [extracellular] + L-threonine [extracellular] + L-tryptophan [cytosol] => Sodium [cytosol] + L-threonine [cytosol] + L-tryptophan [extracellular]
